MNXR107928: methylitaconate Delta2-Delta3-isomerase

Reaction: (R)-3-methylitaconate = dimethylmaleate
Mass and charge balanced.
Compounds:
- (R)-3-methylitaconate (MNXM1885; metacycM:2CH2-3CH3-SUCC), C6H6O4, charge -2, SMILES C=C(C(=O)[O-])[C@@H](C)C(=O)[O-]
- dimethylmaleate (MNXM731917; chebi:17081), C6H6O4, charge -2, SMILES C/C(C(=O)[O-])=C(\C)C(=O)[O-]
EC numbers: 5.3.3.6 (methylitaconate Delta-isomerase)

The same reaction in each source database:
- KEGG R03070 (methylitaconate Delta2-Delta3-isomerase): Methylitaconate <=> 2,3-Dimethylmaleate
- MetaCyc METHYLITACONATE-DELTA-ISOMERASE-RXN: (R)-3-methylitaconate => dimethylmaleate
- Rhea 23480: 2-methylene-3-methylsuccinate = dimethylmaleate
- ModelSEED rxn02204 (Methylitaconate delta2-delta3-isomerase; R03070; methylitaconate delta-isomerase; methylitaconate delta2-delta3-isomerase; methylitaconate isomerase): Methylitaconate = Dimethylmaleic acid
